cyclohexyl carbamic acid 3'-carbamoylbiphenyl-3-yl ester
Rattus norvegicus, Comparative Toxicogenomics Database, MeSH C500528

Cyclohexyl carbamic acid 3'-carbamoylbiphenyl-3-yl ester results in decreased activity of protein:
- Faah (PMID 16100529)
- Trpm8 (PMID 17314320)

Cyclohexyl carbamic acid 3'-carbamoylbiphenyl-3-yl ester analog results in decreased activity of protein:
- Faah (PMID 26558620)

Cyclohexyl carbamic acid 3'-carbamoylbiphenyl-3-yl ester affects the expression of mRNA:
- Thy1 (PMID 17591864)

Cyclohexyl carbamic acid 3'-carbamoylbiphenyl-3-yl ester results in increased activity of protein:
- Trpa1 (PMID 17314320)

Interactions in context:
- cyclohexyl carbamic acid 3'-carbamoylbiphenyl-3-yl ester inhibits the reaction [Ethanol results in increased expression of AIF1 mRNA] (PMID 30098312)
- cyclohexyl carbamic acid 3'-carbamoylbiphenyl-3-yl ester inhibits the reaction [Ethanol results in increased expression of CCL2 mRNA] (PMID 30098312)
- [Desoxycorticosterone Acetate co-treated with Sodium Chloride co-treated with cyclohexyl carbamic acid 3'-carbamoylbiphenyl-3-yl ester] results in increased expression of CS protein (PMID 29621749)
- cyclohexyl carbamic acid 3'-carbamoylbiphenyl-3-yl ester inhibits the reaction [Poly I-C results in increased expression of CXCL10 mRNA] (PMID 28726298)
- [cyclohexyl carbamic acid 3'-carbamoylbiphenyl-3-yl ester co-treated with Ethanol] results in increased expression of CXCL12 mRNA (PMID 30098312)
- [cyclohexyl carbamic acid 3'-carbamoylbiphenyl-3-yl ester results in decreased activity of FAAH protein] which results in increased abundance of anandamide (PMID 29787777)
- [cyclohexyl carbamic acid 3'-carbamoylbiphenyl-3-yl ester co-treated with Ethanol] results in increased expression of GFAP mRNA (PMID 30098312)
- cyclohexyl carbamic acid 3'-carbamoylbiphenyl-3-yl ester inhibits the reaction [Ethanol results in increased expression of IL6 mRNA] (PMID 30098312)
- cyclohexyl carbamic acid 3'-carbamoylbiphenyl-3-yl ester inhibits the reaction [[Desoxycorticosterone Acetate co-treated with Sodium Chloride] results in decreased expression of INS1 protein] (PMID 29621749)
- cyclohexyl carbamic acid 3'-carbamoylbiphenyl-3-yl ester inhibits the reaction [Poly I-C results in increased expression of IRF7 mRNA] (PMID 28726298)
- [Desoxycorticosterone Acetate co-treated with Sodium Chloride co-treated with cyclohexyl carbamic acid 3'-carbamoylbiphenyl-3-yl ester] results in increased expression of PDHX protein (PMID 29621749)
- [Desoxycorticosterone Acetate co-treated with Sodium Chloride co-treated with cyclohexyl carbamic acid 3'-carbamoylbiphenyl-3-yl ester] results in increased expression of SLC2A1 protein (PMID 29621749)
- [Desoxycorticosterone Acetate co-treated with Sodium Chloride co-treated with cyclohexyl carbamic acid 3'-carbamoylbiphenyl-3-yl ester] results in increased expression of SLC2A4 protein (PMID 29621749)
- [cyclohexyl carbamic acid 3'-carbamoylbiphenyl-3-yl ester co-treated with Ethanol] results in increased expression of TLR4 mRNA (PMID 30098312)
- cyclohexyl carbamic acid 3'-carbamoylbiphenyl-3-yl ester inhibits the reaction [Ethanol results in increased expression of TNF mRNA] (PMID 30098312)
- cyclohexyl carbamic acid 3'-carbamoylbiphenyl-3-yl ester inhibits the reaction [Poly I-C results in increased expression of TNF mRNA] (PMID 28726298)
- [cyclohexyl carbamic acid 3'-carbamoylbiphenyl-3-yl ester co-treated with TRPA1 protein] results in increased uptake of Calcium (PMID 17314320)

Effects on cell and tissue processes:
- [cyclohexyl carbamic acid 3'-carbamoylbiphenyl-3-yl ester results in decreased activity of FAAH protein] which results in decreased endocannabinoid signaling pathway, in Brain (PMID 29982505)
- cyclohexyl carbamic acid 3'-carbamoylbiphenyl-3-yl ester promotes the reaction [[Desoxycorticosterone Acetate co-treated with Sodium Chloride, Dietary] results in increased establishment of protein localization to membrane], in Kidney, Cell Membrane (PMID 30502333)
- cyclohexyl carbamic acid 3'-carbamoylbiphenyl-3-yl ester inhibits the reaction [Dronabinol results in decreased forebrain generation of neurons], in Dentate Gyrus, Neurons (PMID 29982505)
- cyclohexyl carbamic acid 3'-carbamoylbiphenyl-3-yl ester results in increased forebrain generation of neurons, in Dentate Gyrus, Neurons (PMID 29982505)
- cyclohexyl carbamic acid 3'-carbamoylbiphenyl-3-yl ester inhibits the reaction [[[Desoxycorticosterone Acetate co-treated with Sodium Chloride] affects glycogen metabolic process] which results in decreased abundance of Glycogen], in Heart Ventricles (PMID 29621749)
- cyclohexyl carbamic acid 3'-carbamoylbiphenyl-3-yl ester promotes the reaction [[Desoxycorticosterone Acetate co-treated with Sodium Chloride, Dietary] results in increased lipid oxidation], in Kidney (PMID 30502333)
- cyclohexyl carbamic acid 3'-carbamoylbiphenyl-3-yl ester promotes the reaction [[[Desoxycorticosterone Acetate co-treated with Sodium Chloride, Dietary] results in increased lipid oxidation] which results in increased abundance of 4-hydroxy-2-hexenal], in Kidney (PMID 30502333)
- cyclohexyl carbamic acid 3'-carbamoylbiphenyl-3-yl ester affects the reaction [Ethanol affects long-term memory] (PMID 30098312)
- cyclohexyl carbamic acid 3'-carbamoylbiphenyl-3-yl ester affects membrane lipid metabolic process, in Erythrocytes (PMID 32028814)
- cyclohexyl carbamic acid 3'-carbamoylbiphenyl-3-yl ester promotes the reaction [[Desoxycorticosterone Acetate co-treated with Sodium Chloride, Dietary] results in increased membrane lipid metabolic process], in Kidney, Cell Membrane (PMID 30502333)
- cyclohexyl carbamic acid 3'-carbamoylbiphenyl-3-yl ester promotes the reaction [[[Desoxycorticosterone Acetate co-treated with Sodium Chloride, Dietary] results in increased membrane lipid metabolic process] which results in decreased abundance of Phospholipids], in Kidney, Cell Membrane (PMID 30502333)
- cyclohexyl carbamic acid 3'-carbamoylbiphenyl-3-yl ester inhibits the reaction [Ethanol results in decreased microglial cell proliferation], in CA1 Region, Hippocampal (PMID 30098312)
- cyclohexyl carbamic acid 3'-carbamoylbiphenyl-3-yl ester results in increased microglial cell proliferation, in Dentate Gyrus (PMID 30098312)
- cyclohexyl carbamic acid 3'-carbamoylbiphenyl-3-yl ester results in increased microglial cell proliferation, in CA3 Region, Hippocampal (PMID 30098312)
- cyclohexyl carbamic acid 3'-carbamoylbiphenyl-3-yl ester results in increased microglial cell proliferation, in CA1 Region, Hippocampal (PMID 30098312)
- cyclohexyl carbamic acid 3'-carbamoylbiphenyl-3-yl ester results in increased microglial cell proliferation, in Hippocampus (PMID 30098312)
- [Ethanol co-treated with cyclohexyl carbamic acid 3'-carbamoylbiphenyl-3-yl ester] results in increased microglial cell proliferation, in Dentate Gyrus (PMID 30098312)
- [Ethanol co-treated with cyclohexyl carbamic acid 3'-carbamoylbiphenyl-3-yl ester] results in increased microglial cell proliferation, in CA3 Region, Hippocampal (PMID 30098312)
- [Ethanol co-treated with cyclohexyl carbamic acid 3'-carbamoylbiphenyl-3-yl ester] results in increased microglial cell proliferation, in Hippocampus (PMID 30098312)
- cyclohexyl carbamic acid 3'-carbamoylbiphenyl-3-yl ester promotes the reaction [[Desoxycorticosterone Acetate co-treated with Sodium Chloride, Dietary] results in increased N-acetylneuraminate metabolic process], in Kidney, Cell Membrane (PMID 30502333)
- cyclohexyl carbamic acid 3'-carbamoylbiphenyl-3-yl ester promotes the reaction [[[Desoxycorticosterone Acetate co-treated with Sodium Chloride, Dietary] results in increased N-acetylneuraminate metabolic process] which results in increased abundance of N-Acetylneuraminic Acid], in Kidney, Cell Membrane (PMID 30502333)
- cyclohexyl carbamic acid 3'-carbamoylbiphenyl-3-yl ester inhibits the reaction [Dronabinol results in increased negative regulation of dendrite extension], in Dentate Gyrus, Neurons (PMID 29982505)
- AM 251 inhibits the reaction [cyclohexyl carbamic acid 3'-carbamoylbiphenyl-3-yl ester inhibits the reaction [Dronabinol results in increased negative regulation of long-term synaptic depression]], in Prefrontal Cortex, Neurons, Afferent (PMID 29982505)
- cyclohexyl carbamic acid 3'-carbamoylbiphenyl-3-yl ester inhibits the reaction [Dronabinol results in increased negative regulation of long-term synaptic depression], in Prefrontal Cortex, Neurons, Afferent (PMID 29982505)
- cyclohexyl carbamic acid 3'-carbamoylbiphenyl-3-yl ester inhibits the reaction [Dronabinol results in increased negative regulation of long-term synaptic potentiation], in Dentate Gyrus, Perforant Pathway (PMID 29982505)
- cyclohexyl carbamic acid 3'-carbamoylbiphenyl-3-yl ester results in increased negative regulation of long-term synaptic potentiation, in Dentate Gyrus, Perforant Pathway (PMID 29982505)
- Ro 25-6981 inhibits the reaction [cyclohexyl carbamic acid 3'-carbamoylbiphenyl-3-yl ester inhibits the reaction [Dronabinol results in increased negative regulation of long-term synaptic potentiation]], in Dentate Gyrus, Perforant Pathway (PMID 29982505)
- cyclohexyl carbamic acid 3'-carbamoylbiphenyl-3-yl ester results in increased positive regulation of dendrite extension, in Dentate Gyrus, Neurons (PMID 29982505)
- cyclohexyl carbamic acid 3'-carbamoylbiphenyl-3-yl ester inhibits the reaction [Dronabinol inhibits the reaction [Picrotoxin results in increased positive regulation of long-term synaptic potentiation]], in Dentate Gyrus, Perforant Pathway (PMID 29982505)
- cyclohexyl carbamic acid 3'-carbamoylbiphenyl-3-yl ester affects the reaction [Ethanol affects short-term memory] (PMID 30098312)
- AM 251 inhibits the reaction [cyclohexyl carbamic acid 3'-carbamoylbiphenyl-3-yl ester affects social behavior], in Basolateral Nuclear Complex (PMID 31622603)
- BIBO 3304 inhibits the reaction [cyclohexyl carbamic acid 3'-carbamoylbiphenyl-3-yl ester affects social behavior], in Basolateral Nuclear Complex (PMID 31622603)
- cyclohexyl carbamic acid 3'-carbamoylbiphenyl-3-yl ester affects social behavior, in Basolateral Nuclear Complex (PMID 31622603)
- AM 251 inhibits the reaction [cyclohexyl carbamic acid 3'-carbamoylbiphenyl-3-yl ester results in decreased startle response], in Basolateral Nuclear Complex (PMID 31622603)
- BIBO 3304 inhibits the reaction [cyclohexyl carbamic acid 3'-carbamoylbiphenyl-3-yl ester results in decreased startle response], in Basolateral Nuclear Complex (PMID 31622603)
- cyclohexyl carbamic acid 3'-carbamoylbiphenyl-3-yl ester results in decreased startle response, in Basolateral Nuclear Complex (PMID 31622603)
- AM 251 inhibits the reaction [cyclohexyl carbamic acid 3'-carbamoylbiphenyl-3-yl ester inhibits the reaction [Dronabinol results in decreased swimming behavior]], in Prefrontal Cortex, Neurons, Afferent (PMID 29982505)
- cyclohexyl carbamic acid 3'-carbamoylbiphenyl-3-yl ester inhibits the reaction [Dronabinol results in decreased swimming behavior], in Dentate Gyrus, Neurons (PMID 29982505)
